BIN1
Type: protein
Organism: Homo sapiens
Identifier: O00499
Protein name: Myc box-dependent-interacting protein 1

Curated causal relations that act on it:
1. GDNF (Glial cell line-derived neurotrophic factor) increases the expression of BIN1 by transcriptional regulation (indirect).
  Evidence (PMID 15212950; Rattus norvegicus): We characterize the network of 43 genes induced by GDNF overproduction of neuronal progenitor cells (ST14A), which mainly regulate migration and differentiation of neuronal progenitor cells.Laminin, Mpl3, Alcam, Bin1, Id1, Id2, Id3, neuregulin1, the ephrinB2-receptor, neuritin, focal adhesion kinase (FAK), Tc10, Pdpk1, clusterin, GTP-cyclooxygenase1, and follistatin are genes up-regulated by GDNF overexpression.
2. MYOD1/SWI/SNF complex (complex: MYOD1, PBX1, SWI/SNF complex) increases the expression of BIN1 by transcriptional regulation (indirect).
  Evidence (PMID 15870273; Homo sapiens): Swi/snf enzymes are necessary for myod to activate muscle gene transcription / myod increased the expression of 94 genes and decreased that of 70 genes /these 94 genes (represented by 96 array features) were analyzed for their dependence on a functional brg1-based swi/snf complex. In the presence of dominant-negative brg1, 29 genes did not achieve full activation by myod, as determined by statistical criteria (q 0.05) and a twofold or more decrease in expression level (table 1; see also table s1 in the supplemental material)